Cep112, Hnmpa2b1, Eef1a1, Eif4a1 mouse PMID:39349455
Organism: Mus musculus
Type: Gene Ontology causal activity model
Gene products: Cep112, Eef1a1, Eif4a1, Hnrnpa2b1

Activities:
1. activity of Cep112 [mutant phenotype: PMID 39349455]
   is causally upstream of or within regulation of translation [mutant phenotype: PMID 39349455]

2. activity of Cep112 [mutant phenotype: PMID 39349455]
   is causally upstream of or within single fertilization [mutant phenotype: PMID 39349455]

3. activity of Cep112 [mutant phenotype: PMID 39349455]
   is causally upstream of or within gene expression [mutant phenotype: PMID 39349455]

4. activity of Cep112 [mutant phenotype: PMID 39349455]
   is causally upstream of or within spermatid development [mutant phenotype: PMID 39349455]

5. activity of Cep112 [direct assay: PMID 39349455]
   occurs in: sperm head-tail coupling apparatus [PMID 39349455]

6. activity of Cep112 [direct assay: PMID 39349455]
   occurs in: centriole [PMID 39349455]

7. protein binding, enabled by Cep112 [physical interaction: PMID 39349455]

8. protein binding, enabled by Hnrnpa2b1 [physical interaction: PMID 39349455]

9. protein binding, enabled by Eef1a1 [physical interaction: PMID 39349455]

10. protein binding, enabled by Eif4a1 [physical interaction: PMID 39349455]
Other statements:
- Cep112
- molecular_function
- regulation of translation